IL20
Organism: Homo sapiens
Protein name: Interleukin-20

Receptors in cell-cell communication lists:
1. IL20RA (Interleukin-20 receptor subunit alpha): listed by Baccin 2019 (via LIANA), CellCall (via LIANA), CellTalkDB, ConnectomeDB2025, Guide to Pharmacology (via LIANA), LRdb, NicheNet v1, NicheNet v2, OmniPath ligrecextra, Qiao 2014, Ramilowski 2015, connectomeDB2020, iTALK; secreted ligand; literature supported; stimulation; cytokine; PMID 12974481, 11163236, 12351624, 14580208, 11564763, 22802649, 17208301, 23331499
2. IL20RB (Interleukin-20 receptor subunit beta): listed by CellCall (via LIANA), CellTalkDB, ConnectomeDB2025, Guide to Pharmacology (via LIANA), LRdb, NicheNet v1, NicheNet v2, OmniPath ligrecextra, Qiao 2014, Ramilowski 2015, connectomeDB2020, iTALK; secreted ligand; literature supported; stimulation; cytokine; PMID 12974481, 11163236, 12351624, 14580208, 11564763, 22802649, 22232181, 17208301, 23331499
3. IL22RA1 (Interleukin-22 receptor subunit alpha-1): listed by Baccin 2019 (via LIANA), CellCall (via LIANA), CellTalkDB, ConnectomeDB2025, Guide to Pharmacology (via LIANA), LRdb, NicheNet v1, NicheNet v2, OmniPath ligrecextra, Ramilowski 2015, connectomeDB2020, iTALK; secreted ligand; literature supported; stimulation; cytokine; PMID 12974481, 11564763, 12351624, 17208301, 11163236, 23331499
4. IL20RA+IL20RB: listed by CellChatDB (via LIANA), CellChatDB v2, CellPhoneDB (via LIANA), CellPhoneDB v5, Cellinker (via LIANA), ICELLNET (via LIANA), ICELLNET v2, LIANA consensus, OmniPath ligrecextra; IL10 signalling; secreted signaling; KEGG: hsa04060; Signaling by Interleukin; ligand-receptor; Cytokine: type 2; PMID 15032600, 12351624, 12974481, 14580208, 11564763, 11163236
5. IL20RB+IL22RA1: listed by CellChatDB (via LIANA), CellPhoneDB (via LIANA), Cellinker (via LIANA), ICELLNET (via LIANA), LIANA consensus, OmniPath ligrecextra; PMID 12351624, 12974481, 14580208, 11564763, 11163236, 15032600
6. IL22RA1+IL20RB: listed by CellChatDB v2, CellPhoneDB v5, ICELLNET v2; IL10 signalling; secreted signaling; KEGG: hsa04060; Signaling by Interleukin; ligand-receptor; Cytokine: type 2; PMID 15032600